Left side:
- (2S)-2-amino-3-oxobutanoate [L-2-amino-3-oxobutanoic acid zwitterion]: CHEBI:78948; formula C4H7NO3, charge 0; SMILES CC(=O)[C@H]([NH3+])C(=O)[O-]
- H(+) [hydron]: CHEBI:15378; formula H, charge 1; SMILES [H+]
Right side:
- aminoacetone [ammonioacetone]: CHEBI:58320; formula C3H8NO, charge 1; SMILES CC(=O)C[NH3+]
- CO2 [carbon dioxide]: CHEBI:16526; formula CO2, charge 0; SMILES O=C=O
Reaction SMILES (left to right): CC(=O)[C@H]([NH3+])C(=O)[O-].[H+]>>CC(=O)C[NH3+].O=C=O
Status: approved, chemically balanced.

Literature: PMID:19307254

These participants make up RHEA:25653: (2S)-2-amino-3-oxobutanoate + H(+) = aminoacetone + CO2
Cross-references: EcoCyc THREOSPON-RXN; MetaCyc THREOSPON-RXN; KEGG R03758
Comment: This reaction can occur spontaneously; in aqueous solution, L-2-amino-3-oxobutanoate can spontaneously decarboxylate to form aminoacetone. RHEA:25653 part of RHEA:43524. RHEA:25653 part of RHEA:33239.
